Organism: Saccharomyces cerevisiae S288C
EC: 3.6.1.29
Location: Cytoplasm. Nucleus. Mitochondrion
General function: Involved in catalytic activity
Specific function: Cleaves A-5'-PPP-5'A to yield AMP and ADP. Can cleave all dinucleoside polyphosphates, provided the phosphate chain contains at least 3 phosphates and that 1 of the 2 bases composing the nucleotide is a purine. Is most effective on dinucleoside triphosphates. Negatively regulates intracellular dinucleoside polyphosphate levels, which elevate following heat shock

Pathways
Purine metabolism (ec00230)

Reactions
P1,P4-Bis(5'-adenosyl) tetraphosphate + water <=> hydron + ADP

Metabolites
Adenosine monophosphate; Diadenosine triphosphate; P(1),P(4)-bis(5'-adenosyl) tetraphosphate; hydron; water; ADP

Gene Ontology
Function: catalytic activity

References
PMID 9169867, PMID 1653209, PMID 9573184, PMID 12028594, PMID 14562095, PMID 14562106, PMID 16823961

Protein: Bis(5'-adenosyl)-triphosphatase (HNT2, YDR305C, UniProt P49775); also called AP3A hydrolase, AP3Aase, Diadenosine 5',5'''-P1,P3-triphosphate hydrolase, Dinucleosidetriphosphatase, Hit family protein 2